Text mining of the figure suggests these Homo sapiens genes: PDK1, BID, CASP3, FADD, TRADD, CASP2, TNF, CAP2, TRAF2

Caption: (A) Betweenness Centrality of TNF-α mediated sphingomyelin signaling pathway- Betweenness Centrality of a node represents the number of shortest paths between other pair of nodes that pass through that node. In this figure, the betweenness centralities of the pathway entities are represented by the color and size of the nodes, varying from dark wine to amber yellow and large to small, respectively. Nodes with dark wine color and large size have high betweenness centrality, whereas nodes with light golden color and small size have low betweenness centrality. Color of intermediate nodes vary from punch pink to amber. (B) Closeness Centrality of TNF-α mediated sphingomyelin signaling pathway- Closeness Centrality of nodes determines their average distance to all other nodes. The closeness centralities of the pathway entities are represented by the color and size of the nodes, varying from dark blue to yellow and large to small respectively. Dark blue nodes with large sizes have high closeness centrality, whereas yellow color nodes having small sizes have low betweenness centrality. Color of intermediate nodes vary from pine green to light green.
Paper: System level modeling and analysis of TNF-α mediated sphingolipid signaling pathway in neurological disorders for the prediction of therapeutic targets. Sanam Banaras, et al. Front Physiol. 2022;13:872421. PMC9437628, F4
Pathway figure: System level modeling and analysis of TNFA mediated sphingolipid signaling pathway in neurological disorders for the prediction of therapeutic targets
